A compound

Properties
- Formula: C10H8O2
- Exact mass: 160.0524
- Mol weight: 160.17

Reactions
- 2-Hydroxy-4-(1-oxo-1,3-dihydro-2H-inden-2-ylidene)-but-2-enoic acid + H2O <=> this compound + Pyruvate (R05538)
- 2 Indanone + 2 CO2 <=> 2 this compound + Oxygen (R05540)

Pathways
- Polycyclic aromatic hydrocarbon degradation (map00624)
- Microbial metabolism in diverse environments (map01120)

The compound described above: 2-Formyl-1-indanone
KEGG compound C07719

Cross-references
- CAS: 56794-24-2
- PubChem: 9921
- ChEBI: 27534
- J-GLOBAL: J2.366.424K
